Reaction: H(+) [side 1] + ADP [side 1] + Nostopeptolide A2 [side 1] + phosphate [side 1] = ATP [side 1] + Nostopeptolide A2 [side 2] + H2O [side 1]
Mass and charge balanced. Transport between compartments.

The same reaction in each source database:
- ModelSEED: H2O [inside] + ATP [inside] + Nostopeptolide A2 [outside] = ADP [inside] + Phosphate [inside] + H+ [inside] + Nostopeptolide A2 [inside]

Names: oligopeptide-transporting ATPase; 3.6.3.23-RXN.ce.metaexp.CPD-10370_CPD-10370; ATP phosphohydrolase (oligopeptide-importing); oligopeptide permease
EC numbers: 3.6.3.23 (Transferred entry: 7.4.2.6)
Source identifiers: ModelSEED rxn18593
MetaNetX MNXR174906
